Caption: Metabolic pathway of tyrosine into p-cresyl sulfate (PCS). l-tyrosine can be reversibly converted to 4-hydroxyphenylpyruvate by tyrosine transaminase, aromatic-amino-acid transaminase or phenylalanine dehydrogenase. 4-Hydroxyphenylpyruvate is the precursor of 4-hydroxyphenylacetate, which is catalyzed by p-hydroxyphenylpyruvate oxidase, and can subsequently be decarboxylated to p-cresol by p-hydroxyphenylacetate decarboxylase. The majority of p-cresol is sulfated into the PCS by aryl sulfotransferases, and a small fraction is metabolized to p-cresyl glucuronide by UDP-glucuronyltransferases. The processes marked by the yellow box occur in the gut microbiota, and the processes marked by the blue box occur in the gut mucosa and liver of the host
Paper: Uremic toxins mediate kidney diseases: the role of aryl hydrocarbon receptor. Hongyan Xie, et al. Cell Mol Biol Lett. 2024;29(NA). PMC10943832, F1
Pathway figure: Metabolic pathway of tyrosine into p-cresyl sulfate (PCS)
